Candidate Homo sapiens genes, from OCR of the figure and alias matching: FURIN, MTOR, CTNNB1, HEY, IGF1R, MYC

Caption: Simplified schematic of Notch signaling.Notes: In mammalian cells, Notch receptors are synthesized in the endoplasmic reticulum (ER). During their transit from the ER to the trans-Golgi apparatus, Notch receptors are glycosylated and, in the trans-Golgi, cleaved by a furin convertase at site S1. This results in the generation of heterodimeric receptors, which are presented on the plasma membrane, with NotchEC fully exposed to the extracellular space. A neighboring, signaling cell expresses Notch ligands. Upon receptor–ligand interaction, NotchEC is removed along with the ligand via a trans-endocytosis event in the signaling cell. The removal of the inhibitory NotchEC renders Notch™ (composed by a short extracellular stump, a transmembrane domain and a C-terminal, intracellular portion known as NotchIC) susceptible to cleavage operated by ADAM 10 or 17 (or both) at site S2 within the “extracellular stump” of Notch™. S2-cleaved Notch is rapidly cleaved within its transmembrane domain by a γ-secretase complex, either on the plasma membrane or within endocytic vesicles at S3. This latter event releases NotchIC, which translocates into the nucleus, associates with CBF-1, and transforms the composition of CBF-1-associated co-factors to yield a transcriptional activator complex in place of a transcriptional repressor complex on a number of promoters. Only a subset of Notch-regulated genes is presented here. This is the so-called canonical Notch signaling pathway. Recently, Notch has been described to activate a number of cellular signaling pathway independently from its association to CBF-1 and transcription regulation with only a subset presented here. This has been dubbed “non-canonical” Notch signaling, which can take place even independently of γ-secretase cleavage of Notch™. Both canonical and non-canonical Notch signaling have been linked to carcinogenesis.Abbreviations: ADAM, A-disintegrin and metalloproteinase; IGF-1R, insulin-like growth factor 1 receptor; mTOR, mechanistic target of rapamycin; PI3K, phosphoinositide 3-kinase; MamL, Mastermind-like.
Paper: Non-small-cell lung carcinoma: role of the Notch signaling pathway. Levi Barse, et al. Lung Cancer (Auckl). 2015;6:43-53. PMC5217522, F1
Pathway figure: Simplified schematic of Notch signaling.Notes: In mammalian cells, Notch receptors are synthesized in the endoplasmic reticulum (ER)
